Pathway: phosphatidylethanolamine biosynthesis
Organism: Oleidesulfovibrio alaskensis (strain ATCC BAA-1058 / DSM 17464 / G20) (Desulfovibrio alaskensis)

Class: Phospholipid metabolism

Sub-pathway: phosphatidylethanolamine from CDP-diacylglycerol
Step 2 of 2: Phosphatidylserine decarboxylase proenzyme, gene psd (Dde_3216), UniProt Q30WD6, EC 4.1.1.65
  a 1,2-diacyl-sn-glycero-3-phospho-L-serine + H(+) = a 1,2-diacyl-sn-glycero-3-phosphoethanolamine + CO2 [RHEA:20828]
  Cofactors: pyruvate
  Location: Cell membrane; Peripheral membrane protein
  Evidence for the pathway: by sequence model
